Pathway figure: Toxic effects of EHDPHP on the thymus and potential protective effects of GA
Paper: New findings on the antagonism of the environmental chemical toxicity 2-ethylhexyl diphenyl phosphate: Glycyrrhizic acid as an Nrf2 activator targets Nrf2/ROS/STAT3 signalling crosstalk to alleviate thymic injury in chicks. Linghuan Luo, et al. Poult Sci. 2025 Apr;104(4). PMC11919435, F11
Automatic matches of the figure's words to Homo sapiens gene names (unchecked): TNF, AGFG1, RIPK1, DCAF1, RPAIN, TRAF1, TRAF2, TRAF3, TRAF4, TRAF5, TRAF6, TRAF7, KEAP1, GABPA, NFE2L2, IKBKG, IKBKB, CHUK, IL6, STAT3, IKBKE, TBK1, CBLIF, NFKB1, SOD1, SOD2, SOD3, CASP1, CASP2, CASP4, CASP5, CASP6, CASP8, CASP9, CASP10, CASP12, CASP14, CASP3, CASP7, HMOX1

Caption: Toxic effects of EHDPHP on the thymus and potential protective effects of GA. GA plays a protective role against EHDPHP-induced thymic injury by modulating the Nrf2/ROS/STAT3 signaling pathway crosstalk to alleviated oxidative stress, inflammatory, and apoptosis injury
